Curated chemical-gene interactions, Comparative Toxicogenomics Database
Organism: Homo sapiens

Effects on cell and tissue processes:
- the compound results in decreased viral entry into host cell, in HEK293 Cells (PMID 26953343)

Compound: oritavancin (MeSH C100708)
